Pathway figure: The folic acid biosynthetic pathway in bacteria
Paper: The Enzymology of Organic Transformations: A Survey of Name Reactions in Biological Systems**. Chia-I Lin, et al. Angew Chem Int Ed Engl. ;56(13):3446-3489. PMC5477795, F4
